sn-1-specific diacylglycerol lipase
Rhea reaction RHEA:33275

Enzyme classification: EC 3.1.1.116, sn-1-specific diacylglycerol lipase
Equation: a 1,2-diacyl-sn-glycerol + H2O = a 2-acylglycerol + a fatty acid + H(+)
Left side:
- a 1,2-diacyl-sn-glycerol [1,2-diacyl-sn-glycerol]: CHEBI:17815; formula C5H6O5R2, charge 0; SMILES [1*]C(=O)OC[C@H](CO)OC([2*])=O
- H2O [water]: CHEBI:15377; formula H2O, charge 0; SMILES O
Right side:
- a 2-acylglycerol [2-monoglyceride]: CHEBI:17389; formula C4H7O4R, charge 0; SMILES [1*]C(=O)OC(CO)CO
- a fatty acid [fatty acid anion]: CHEBI:28868; formula CO2R, charge -1; SMILES *C(=O)[O-]
- H(+) [hydron]: CHEBI:15378; formula H, charge 1; SMILES [H+]
Reaction SMILES (left to right): [1*]C(=O)OC[C@H](CO)OC([2*])=O.[H]O[H]>>[1*]C(=O)OC(CO)CO.*C(=O)[O-].[H+]
Status: approved, chemically balanced.
Gene Ontology function: GO:0120516 diacylglycerol lipase activity
Specific form of: a 1,2-diacyl-sn-glycerol + H2O = a monoacylglycerol + a fatty acid + H(+) (RHEA:18761); a 1,2-diacylglycerol + H2O = a 2-acylglycerol + a fatty acid + H(+) (RHEA:78015)
General form of 5 reaction(s):
- 1-octadecanoyl-2-(5Z,8Z,11Z,14Z-eicosatetraenoyl)-sn-glycerol + H2O = 2-(5Z,8Z,11Z,14Z-eicosatetraenoyl)-glycerol + octadecanoate + H(+) (RHEA:38507)
- 1,2-di-(9Z-octadecenoyl)-sn-glycerol + H2O = 2-(9Z-octadecenoyl)-glycerol + (9Z)-octadecenoate + H(+) (RHEA:38511)
- 1-(9Z-octadecenoyl)-2-(5Z,8Z,11Z,14Z-eicosatetraenoyl)-sn-glycerol + H2O = 2-(5Z,8Z,11Z,14Z-eicosatetraenoyl)-glycerol + (9Z)-octadecenoate + H(+) (RHEA:38515)
- 1-(9Z-octadecenoyl)-2-octadecanoyl-sn-glycerol + H2O = 2-octadecanoylglycerol + (9Z)-octadecenoate + H(+) (RHEA:38519)
- 1-(9Z-octadecenoyl)-2-(9Z,12Z-octadecadienoyl)-sn-glycerol + H2O = 2-(9Z,12Z-octadecadienoyl)-glycerol + (9Z)-octadecenoate + H(+) (RHEA:38523)

Enzymes curated in Swiss-Prot (12 proteins, 7 organisms):
- Homo sapiens (Human): DAGLB, Diacylglycerol lipase-beta (Q8NCG7; physiological direction left-to-right; experimental; PMID:14610053); ABHD11, sn-1-specific diacylglycerol lipase ABHD11 (Q8NFV4; curator inference; PMID:32579589); DAGLA, Diacylglycerol lipase-alpha (Q9Y4D2; physiological direction left-to-right; experimental; PMID:14610053)
- Mus musculus (Mouse): Dagla, Diacylglycerol lipase-alpha (Q6WQJ1; physiological direction left-to-right; experimental; PMID:17584991); Abhd11, sn-1-specific diacylglycerol lipase ABHD11 (Q8K4F5; by similarity); Daglb, Diacylglycerol lipase-beta (Q91WC9; physiological direction left-to-right; experimental; PMID:23103940)
- Bos taurus (Bovine): ABHD11, sn-1-specific diacylglycerol lipase ABHD11 (Q3SZ73; curator inference; PMID:17393225)
- Danio rerio (Zebrafish) (Brachydanio rerio): abhd11, sn-1-specific diacylglycerol lipase ABHD11 (Q6DRD9; by similarity)
- Rattus norvegicus (Rat): Daglb, Diacylglycerol lipase-beta (P0C1S9; physiological direction left-to-right; by similarity); Dagla, Diacylglycerol lipase-alpha (Q5YLM1; physiological direction left-to-right; by similarity)
- Xenopus laevis (African clawed frog): abhd11, sn-1-specific diacylglycerol lipase ABHD11 (Q2TAP9; by similarity)
- Xenopus tropicalis (Western clawed frog) (Silurana tropicalis): abhd11, sn-1-specific diacylglycerol lipase ABHD11 (Q0V9K2; by similarity)

Literature: PMID:11717312, PMID:9442064
